Kinetic measurements of one enzymatic reaction
Pseudomonas putida: alcohol dehydrogenase (azurin) (EC 1.1.9.1), qbdA (Q8GR64), Q9F646, qbdA (Q8GR64), Q9F646. Source: Electron transfer from quinohemoprotein alcohol dehydrogenase to blue copper protein azurin in the alcohol oxidase respiratory chain of Pseudomonas putida HK5 (PMID 10320337).
  - forward direction

Reaction: Oxidized azurin + ADH IIB <-> Enzyme-ligand complex (SABIO-RK)
MetaNetX Reaction: MNXR172522